Compound: 5,6-Dihydroxy-3-methyl-2-oxo-1,2-dihydroquinoline
KEGG compound C06725

Properties:
* Formula: C10H9NO3
* Exact mass: 191.0582
* Mol weight: 191.18

Reactions:
* 5,6-Dihydroxy-3-methyl-2-oxo-1,2,5,6-tetrahydroquinoline + NAD+ <=> 5,6-Dihydroxy-3-methyl-2-oxo-1,2-dihydroquinoline + NADH + H+ (R05312, EC 1.3.1.65)

Cross-references:
* PubChem: 8947
* ChEBI: 16937
* J-GLOBAL: J2.763.703E
